Reaction: a (3R,7Z,10Z,13Z,16Z,19Z)-3-hydroxydocosa-7,10,13,16,19-pentaenoyl-[acp] = docosapentaenoyl-2-enoyl [acp] + H2O
Mass and charge balanced.
Compounds:
- a (3R,7Z,10Z,13Z,16Z,19Z)-3-hydroxydocosa-7,10,13,16,19-pentaenoyl-[acp] (MNXM97406; metacycM:3-HYDROXY-DOCOSAPENTAENOYL-ACP), C36H57N3O10PS*2, charge -1, SMILES [*]N[C@@H](COP(=O)([O-])OCC(C)(C)[C@@H](O)C(=O)NCCC(=O)NCCSC(=O)C[C@H](O)CCC/C=C\C/C=C\C/C=C\C/C=C\C/C=C\CC)C([*])=O
- docosapentaenoyl-2-enoyl [acp] (MNXM97508; metacycM:DOCOSAPENTAENOYL-2-ENOYL-ACP), C36H55N3O9PS*2, charge -1, SMILES [*]N[C@@H](COP(=O)([O-])OCC(C)(C)[C@@H](O)C(=O)NCCC(=O)NCCSC(=O)/C=C/CCC/C=C\C/C=C/C/C=C/C/C=C/C/C=C\CC)C([*])=O
- H2O (WATER; mnx:WATER), H2O, charge 0, SMILES [H]O[H]

The same reaction in each source database:
- MetaCyc: a (3R,7Z,10Z,13Z,16Z,19Z)-3-hydroxydocosa-7,10,13,16,19-pentaenoyl-[acp] => docosapentaenoyl-2-enoyl [acp] + H2O
- ModelSEED: 3-HYDROXY-DOCOSAPENTAENOYL-ACP = H2O + DOCOSAPENTAENOYL-2-ENOYL-ACP

Names: RXN-13009.c; 3-hydroxyacyl-[acyl-carrier-protein] dehydratase
EC numbers: 4.2.1.-; 4.2.1.59 (3-hydroxyacyl-[acyl-carrier-protein] dehydratase)
Source identifiers: MetaCyc RXN-13009, ModelSEED rxn23311
MetaNetX MNXR117852
